Causal activity model. Organism: Schizosaccharomyces pombe.

1. histidinol dehydrogenase activity, enabled by his2 [biological aspect of ancestor, mutant phenotype: GO_REF:0000033, PMID 15704224]
   occurs in: cytosol [PMID 16823372]
   output: L-histidine zwitterion (located in cytosol) [GO_REF:0000033, PMID 15704224]
   part of: L-histidine biosynthetic process [GO_REF:0000033, PMID 15704224, PMID 17248775]

2. L-histidine N(alpha)-methyltransferase activity, enabled by egt1 [biological aspect of ancestor, mutant phenotype: GO_REF:0000033, PMID 24828577]
   L-histidine zwitterion (located in cytosol) => N(alpha),N(alpha),N(alpha)-trimethyl-L-histidine [GO_REF:0000033, PMID 24828577]
   occurs in: cytosol [PMID 16823372]
   part of: ergothioneine biosynthetic process [PMID 24828577]

3. cysteine synthase activity, enabled by met17 [biological aspect of ancestor, mutant phenotype: GO_REF:0000033, PMID 17482430]
   occurs in: cytosol [PMID 16823372]
   output: L-cysteine zwitterion (located in cytosol) [GO_REF:0000033, PMID 17482430]
   part of: L-cysteine biosynthetic process [PMID 17482430]

4. hercynylcysteine sulfoxide synthase activity, enabled by egt1 [evidence: GO_REF:0000116]
   N(alpha),N(alpha),N(alpha)-trimethyl-L-histidine + L-cysteine zwitterion (located in cytosol) => hercynylcysteine sulfoxide zwitterion (located in cytosol) [GO_REF:0000116]
   occurs in: cytosol [PMID 16823372]
   part of: ergothioneine biosynthetic process [PMID 24828577]

5. hercynylcysteine sulfoxide lyase activity (ergothioneine-forming), enabled by egt2 [biological aspect of ancestor, mutant phenotype: GO_REF:0000033, PMID 24828577]
   hercynylcysteine sulfoxide zwitterion (located in cytosol) => ergothioneine(1+) (located in cytosol) + ammonium (located in cytosol) + pyruvate (located in cytosol) [GO_REF:0000033, PMID 24828577]
   occurs in: cytosol [PMID 16823372]
   part of: ergothioneine biosynthetic process [PMID 24828577]

Gene products: egt1, egt2, his2, met17

Model: ergothioneine biosynthetic process (GO:0052699)